rno-miR-128-3p
Rattus norvegicus, miRTarBase

Content: experimentally tested microRNA to target interactions; genes are those of the organism named

Repressed targets with strong evidence (2):
- Bmi1 (BMI1 proto-oncogene, polycomb ring finger): Luciferase reporter assay, qRT-PCR; PMID 22614013
- Snap25 (synaptosome associated protein 25): Immunocytochemistry, Luciferase reporter assay, Microarray, qRT-PCR, Western blot; PMID 18381601
